COL24A1 (Homo sapiens): relations recorded in Comparative Toxicogenomics Database
Pathway Commons computed the links between genes from records about chemicals. Many just mean that two genes share a chemical or a treatment in the cited papers.

COL24A1 is affected by 17beta-estradiol [PMID 31614463]; Arsenic [PMID 21291286, 25304211]; CGP 52608 [PMID 28238834]; aflatoxin B1 [PMID 30157460, 32234424]; all-trans-retinoic acid [PMID 21934132]; benzo[a]pyrene [PMID 22300585, 22316170, 27901495, 32234424]; bisphenol A [PMID 31601247]; butanal [PMID 26079696]; cyclosporin A [PMID 25596134]; doxorubicin [PMID 29803840]; fulvestrant [PMID 31601247]; kojic acid [PMID 16595896]; paracetamol [PMID 26690555]; silicon dioxide [PMID 23806026, 25895662]; sodium arsenite [PMID 25879800]; valproic acid [PMID 25979313].
COL24A1 is in a complex with RORA.